MNXR194729: lysine--tRNA ligase

Reaction: LysRS (MNXM1137166) + a tRNALys (MNXM90881) = Enzyme-ligand complex (MNXM162296)
Not balanced or not checked.
Compounds:
- LysRS (MNXM1137166; sabiorkM:31379)
- a tRNALys (MNXM90881; metacycM:LYS-tRNAs), C28H34N11O21P3*, charge -3, SMILES [*]OP(=O)([O-])OC[C@H]1O[C@@H](N2C=CC(N)=NC2=O)[C@H](O)[C@@H]1OP(=O)([O-])OC[C@H]1O[C@@H](N2C=CC(N)=NC2=O)[C@H](O)[C@@H]1OP(=O)([O-])OC[C@H]1O[C@@H](N2C=NC3=C(N)N=CN=C32)[C@H](O)[C@@H]1O
- Enzyme-ligand complex (MNXM162296; sabiorkM:29030)
EC numbers: 6.1.1.6 (lysine--tRNA ligase)

The same reaction in each source database:
- SABIO-RK 15259: tRNA(Lys) + LysRS = Enzyme-ligand complex
